HTR1F (Homo sapiens): relations recorded in Comparative Toxicogenomics Database
This database curates links between chemicals and genes. Its gene-to-gene pairs are inferred by rule, often only because both genes are linked to the same chemical, so the cited papers may not show a direct effect.

HTR1F has its state changed by CAT [PMID 11435997, 30102254]; HTR1D [PMID 17203304, 30102254]; ITGB3 [PMID 16724005, 17203304, 30102254]; MAOA [PMID 18405062, 30102254]; PARP1 [PMID 21990073, 30102254]; SLC6A4 [PMID 17203304, 30102254]; TPH1 [PMID 17203304, 18405062, 30102254].
HTR1F is affected by 17beta-estradiol [PMID 31614463]; Lactic Acid [PMID 30851411]; benzo[a]pyrene [PMID 27901495]; butanal [PMID 26079696]; cadmium atom [PMID 35301059]; cyclosporin A [PMID 20106945]; endocannabinoid [PMID 30102254]; serotonin; sodium arsenite [PMID 29301061].